A KEGG ortholog group

## Reactions catalysed
- Ubiquinone + NADH + H+ + 4 H+ <=> Ubiquinol + NAD+ + 4 H+ (R11945)

## Pathways
- Oxidative phosphorylation (map00190)
- Metabolic pathways (map01100)
- Thermogenesis (map04714)
- Retrograde endocannabinoid signaling (map04723)
- Non-alcoholic fatty liver disease (map04932)
- Alzheimer disease (map05010)
- Parkinson disease (map05012)
- Amyotrophic lateral sclerosis (map05014)
- Huntington disease (map05016)
- Prion disease (map05020)
- Pathways of neurodegeneration - multiple diseases (map05022)
- Chemical carcinogenesis - reactive oxygen species (map05208)
- Diabetic cardiomyopathy (map05415)

## Modules
- NADH dehydrogenase (ubiquinone) Fe-S protein/flavoprotein complex, mitochondria (M00143)

## Diseases
- Mitochondrial complex I deficiency (H00473)

## Functional classification
- Enzymes > 7. Translocases > 7.1  Catalysing the translocation of protons > 7.1.1  Linked to oxidoreductase reactions > 7.1.1.2  NADH:ubiquinone reductase (H+-translocating)

This ortholog is NADH dehydrogenase (ubiquinone) Fe-S protein 7.
KEGG ortholog K03940
Symbol: NDUFS7
EC: 7.1.1.2

## Genes in model organisms
- Homo sapiens (human): NDUFS7
- Mus musculus (house mouse): Ndufs7
- Drosophila melanogaster (fruit fly): ND-20L, ND-20
- Caenorhabditis elegans (nematode): nduf-7
- Arabidopsis thaliana (thale cress): AT5G11770
- Rattus norvegicus (rat): Ndufs7
- Danio rerio (zebrafish): ndufs7
- Oryza sativa japonica (Japanese rice): 107276869, 4339427

## Cross-references
- GO: 0008137
- TC: 3.D.1.6

## References
- Hyslop SJ et al. Assignment of the PSST subunit gene of human mitochondrial complex I to chromosome 19p13. Genomics 37:375-80 (1996) PMID:8938450
